The Mitochondrial StAR-related Lipid Transfer Protein (StAR) Family (TC 8.A.120)
============================================================

Transporter Classification Database family. Class 8: Accessory Factors Involved in Transport; subclass 8.A: Auxiliary transport proteins. 11 transport systems.

8.A.120.1.1  StarD7 of 370 aas and 2 TMSs. See family description and (Horibata et al. 2017) for a functional description.
  Example: StarD7 of Homo sapiens
  Substrates: 1,2-diacyl-sn-glycero-3-phosphocholine(1+)
  Protein: STARD7 (Q9NQZ5) - StAR-related lipid transfer protein 7, mitochondrial - Homo sapiens (Human) - 2 TMS - Mitochondrion

8.A.120.1.2  Uncharacterized StarD7-like phosphatidyl choline transfer protein, PCTP-like protein, of 267 aas and 0 TMSs, containing a START domain.
  Example: UP of Neolamprologus brichardi
  Substrates: 1,2-diacyl-sn-glycero-3-phosphocholine(1+)
  Protein: XP_006781310.1 - PREDICTED: PCTP-like protein-like - Neolamprologus brichardi

8.A.120.1.3  Uncharacterized protein of 311 aas and 0 TMSs.
  Example: UP of Trypanosoma theileri
  Protein: ORC88521.1 - hypothetical protein TM35_000161590 - Trypanosoma theileri

8.A.120.1.4  Uncharacterized protein of 217 aas
  Example: UP of Acinetobacter baumannii
  Protein: WP_086374750.1 - hypothetical protein - Acinetobacter baumannii

8.A.120.1.5  Uncharacterized protein of 244 aas
  Example: UP of Turneriella parva
  Protein: WP_014802473.1 - hypothetical protein - Turneriella parva - 1 TMS

8.A.120.1.6  Uncharacterized polyketide cyclase/dehydrase and lipid transport superfamily protein of 294 aas and 2 N-terminal TMSs.
  Example: UP of Arabidopsis thaliana
  Protein: NP_001154233.1 - Polyketide cyclase/dehydrase and lipid transport superfamily protein - Arabidopsis thaliana - 2 TMS

8.A.120.2.1  The metastatic lymph node-64 (MLN-64; MLN64; STARD3; CAB1) protein mediates endosomal cholesterol transport to mitochondria and the plasma membrane (Kennedy et al. 2014). It has been implicated in toxin-induced resistance. Down-regulation of MLN64 in Niemann-Pick C1 deficient cells decreased mitochondrial cholesterol content, suggesting that MLN64 functions independently of NPC1 (Balboa et al. 2017), and overexpression increases the mitochondrial cholesterol content and decreases the mitochondrial glutathione content, leading to mitochondrial dysfunction (Balboa et al. 2017). STARD3 is a key protein in the cholesterol movement in cancer cells (Asif et al. 2021). STARD3 is also a lutein- and zeaxanthin (carotenoid)-binding protein (Arunkumar et al. 2020).
  Example: MLN-64 of Homo sapiens (Q14849) [Animals]
  Protein: STARD3 (Q14849) - StAR-related lipid transfer protein 3 - Homo sapiens (Human) - 5 TMS - Late endosome membrane / Multi-pass membrane protein
  Structures: 1EM2, 2I92, 5I9J
  Pfam: PF10457, PF01852

8.A.120.2.2  The Start1 protein (putative cholesterol transporter)AnimalsStart1 protein of Drosophila melanogaster (AAR19767)
  Protein: Start1 (Q9W145) - Steroidogenic acute regulatory protein-like - Drosophila melanogaster (Fruit fly) - 4 TMS - Late endosome membrane / Multi-pass membrane protein
  Pfam: PF10457, PF01852

8.A.120.2.3  STARD3 N-terminal-like protein, STARD3NL (MENTHO) of 234 aas and 3 TMSs. MLN64 (metastatic lymph node 64) and MENTHO (MLN64 N-terminal homologue) are two late-endosomal proteins that share a conserved region of four transmembrane helices with three short intervening loops called the MENTAL domain (MLN64 N-terminal domain) (Alpy and Tomasetto 2006). This domain mediates MLN64 and MENTHO homo- and hetero-interactions, targets both proteins to late endosomes and binds cholesterol in vivo. In addition to the MENTAL domain, MLN64 contains a cholesterol-specific START domain [StAR (steroidogenic acute regulatory protein)-related lipid transfer domain]. The START domain is a protein module of approx. 210 residues that binds lipids, including sterols, and is present in 15 distinct proteins in mammals. Thus MLN64 and MENTHO define discrete cholesterol-containing subdomains within the membrane of late endosomes where they may function in cholesterol transport. The MENTAL domain might serve to maintain cholesterol at the membrane of late endosomes prior to its shuttle to cytoplasmic acceptor(s) through the START domain (Alpy and Tomasetto 2006).
  Example: STARD3NL of Homo sapiens
  Protein: STARD3NL (O95772) - STARD3 N-terminal-like protein - Homo sapiens (Human) - 4 TMS - Late endosome membrane / Multi-pass membrane protein

8.A.120.3.1  STAR-related lipid transfer protein, STARD4, of 205 aas and 0 TMSs. It is involved in the intracellular transport of cholesterol; it binds cholesterol or other sterols (Rodriguez-Agudo et al. 2008). Xie and Weinstein 2025 presented a quantitative model of the allosteric molecular mechanisms of selective cholesterol (CHL) uptake and delivery by the StarD4 protein - an intracellular cholesterol trafficking protein that facilitates the crucial non-vesicular sterol transport between the plasma membrane and the endoplasmic reticulum. This sterol-specific transfer protein is essential for maintaining the healthy life of human cells. In its physiological function, StarD4 targets both sterol donor and acceptor membranes via interactions with anionic lipids. Experiments have illuminated the kinetics of this sterol transfer and showed it to be modulated by specific phosphatidylinositol phosphates (PIPs) on the target membrane. The specific molecular mechanism for recognizing PIP2-subtypes in membranes by StarD4 couples to the defined allosteric pathway that induces the CHL binding pocket to propagate the signal for either uptake or release of the sterol. The central role determined for allostery in these significant advances in the understanding of intracellular cholesterol trafficking by StarD4, aligns with experimentally determined properties of StarD4 function, and interprets them in experimentally testable atomistic terms that explain function-altering results of mutations (Xie and Weinstein 2025).
  Example: STARD4 of Homo sapiens
  Protein: STARD4 (Q96DR4) - StAR-related lipid transfer protein 4 - Homo sapiens (Human)

8.A.120.3.2  StAR related lipid transfer domain containing protein 4, StAR4, of 218 aas and 0 TMSs.
  Example: STAR4 of Pelodiscus sinensis (Chinese softshell turtle) (Trionyx sinensis)
  Substrates: cholesterol
  Protein: K7G3N6 - StAR related lipid transfer domain containing 4 - Pelodiscus sinensis (Chinese softshell turtle)